Esketamine
Homo sapiens, Comparative Toxicogenomics Database, MeSH C000629870

Esketamine results in increased expression of mRNA:
- ANGPTL4, ARNT2, ATF4, ATF6, CSTA, DDIT3, EIF2AK3, GDF15, GPR17, IFITM10, IGSF9B, LAPTM5, MAFB, MDGA1, NTNG2, P2RY11, PDE2A, PPFIA4, RORA, SLC6A12, SLITRK6, SPP1, SYCP2, TRPV3, UNC13A, VWA5A, XBP1 (PMID 38219984)

Esketamine results in decreased expression of mRNA:
- ACTL8, ANKRD1, ANKRD2, ARRDC4, B3GALT9, DYNLT2B, FAM227B, GATA3, IL12A, INSL4, KLRG1, MARCHF4, PRELID3A, PYCR3, RELN, RGS5, RIDA, SALL4, SEMA5A, SLCO2A1, TMEM187, TNNC1, ZNF19, ZNF239 (PMID 38219984)

Esketamine results in increased expression of protein:
- ATF4, BAX, DDIT3 (PMID 38219984)

Esketamine affects the expression of mRNA:
- BAX, BCL2 (PMID 38219984)

Esketamine results in decreased expression of protein:
- BCL2 (PMID 38219984)

Esketamine results in increased cleavage of protein:
- CASP3 (PMID 38219984)

Esketamine results in increased phosphorylation of protein:
- EIF2AK3 (PMID 38219984)

Interactions in context:
- N-Methylaspartate results in decreased expression of [Esketamine results in increased expression of ATF4 protein] (PMID 38219984)
- EIF2AK3 protein affects the reaction [Esketamine affects the expression of BAX mRNA] (PMID 38219984)
- N-Methylaspartate affects the reaction [Esketamine affects the expression of BAX mRNA] (PMID 38219984)
- EIF2AK3 protein affects the reaction [Esketamine affects the expression of BCL2 mRNA] (PMID 38219984)
- N-Methylaspartate affects the reaction [Esketamine affects the expression of BCL2 mRNA] (PMID 38219984)
- EIF2AK3 protein affects the reaction [Esketamine results in increased expression of DDIT3 mRNA] (PMID 38219984)
- N-Methylaspartate results in decreased expression of [Esketamine results in increased expression of DDIT3 protein] (PMID 38219984)

Effects on cell and tissue processes:
- Esketamine results in increased apoptotic process, in Nasopharynx, Cell Line, Tumor (PMID 38219984)
- N-Methylaspartate inhibits the reaction [Esketamine results in increased apoptotic process], in Nasopharynx, Cell Line, Tumor (PMID 38219984)
- EIF2AK3 protein affects the reaction [Esketamine results in decreased cell population proliferation], in Nasopharynx, Cell Line, Tumor (PMID 38219984)
- Esketamine results in decreased cell population proliferation, in Nasopharynx, Cell Line, Tumor (PMID 38219984)
- N-Methylaspartate inhibits the reaction [Esketamine results in decreased cell population proliferation], in Nasopharynx, Cell Line, Tumor (PMID 38219984)
- Esketamine affects cellular calcium ion homeostasis, in Nasopharynx, Cell Line, Tumor (PMID 38219984)
- [Esketamine affects cellular calcium ion homeostasis] which results in decreased import of Calcium, in Nasopharynx, Cell Line, Tumor (PMID 38219984)
- Esketamine inhibits the reaction [[N-Methylaspartate affects cellular calcium ion homeostasis] which results in increased import of Calcium], in Nasopharynx, Cell Line, Tumor (PMID 38219984)
- N-Methylaspartate inhibits the reaction [[Esketamine affects cellular calcium ion homeostasis] which results in decreased import of Calcium], in Nasopharynx, Cell Line, Tumor (PMID 38219984)
- EIF2AK3 protein affects the reaction [Esketamine results in decreased cellular metabolic process], in Nasopharynx, Cell Line, Tumor (PMID 38219984)
- Esketamine promotes the reaction [Cisplatin results in decreased cellular metabolic process], in Nasopharynx, Cell Line, Tumor (PMID 38219984)
- Esketamine results in decreased cellular metabolic process, in Nasopharynx, Cell Line, Tumor (PMID 38219984)
- N-Methylaspartate inhibits the reaction [Esketamine results in decreased cellular metabolic process], in Nasopharynx, Cell Line, Tumor (PMID 38219984)
- Esketamine results in decreased wound healing, spreading of cells, in Nasopharynx, Cell Line, Tumor (PMID 38219984)
- N-Methylaspartate inhibits the reaction [Esketamine results in decreased wound healing, spreading of cells], in Nasopharynx, Cell Line, Tumor (PMID 38219984)
